MNXR195412: Myo-Inositol-1-phosphate synthase

Reaction: beta-D-glucose 6-phosphate (MNXM1105856) = 1D-myo-inositol 1-phosphate (MNXM1364687)
Mass and charge balanced.
Compounds:
- beta-D-glucose 6-phosphate (MNXM1105856; chebi:58247), C6H11O9P, charge -2, SMILES O=P([O-])([O-])OC[C@H]1O[C@@H](O)[C@H](O)[C@@H](O)[C@@H]1O
- 1D-myo-inositol 1-phosphate (MNXM1364687; chebi:58433), C6H11O9P, charge -2, SMILES O=P([O-])([O-])O[C@@H]1[C@H](O)[C@H](O)[C@@H](O)[C@H](O)[C@H]1O

The same reaction in each source database:
- BiGG MI1PSB (Myo-Inositol-1-phosphate synthase): 1D-myo-Inositol 1-phosphate = Beta D glucose 6 phosphate C6H11O9P
